3-aci-Nitropropanoate (cpd01968) in ModelSEED biochemistry

formula C3H4NO4, charge -1, mass 117.0; SMILES O=C([O-])CC[N+](=O)[O-]; InChIKey WBLZUCOIBUDNBV-UHFFFAOYSA-M

Synonyms: 3-aci-nitoropropionic acid; 3-aci-Nitropropionic acid; propanoate-3-nitronate; propionate-3-nitronate

KEGG C03071; MetaCyc CPD-321

Formed in:
- H2O2 + Nitrite + 3-Oxopropanoate <=> H2O + O2 + 3-aci-Nitropropanoate (rxn01175, EC 1.7.3.5)
Consumed in:
- O2 + 3-aci-Nitropropanoate <=> Nitrite + 3-Oxopropanoate + Unspecified-Degradation-Products (rxn44386, EC 1.13.12.16)
- 3-aci-Nitropropanoate <=> 3-Nitropropanoate (rxn58854)